Regulon: AbgR regulon
Organism: Klebsiella pneumoniae subsp. pneumoniae MGH 78578
Source: RegPrecise 3
Regulator type: Transcription factor
Regulation mode: repressor (activator)
Size: 4 genes in 2 operons
Method: comparative genomics reconstruction; positions are relative to the first gene's start codon
Biological process: p-aminobenzoyl-glutamate utilization
Effector: p-aminobenzoyl-glutamate
Regulator family: LysR
Regulator locus tag: KPN_01535
Regulog: AbgR - Enterobacteriales

Regulated operons:
Operon abgR
  Sites: GATAGCTTTTGTTTATC at -121 (score 5.3); GATAAGCAACGGTTATC at -26 (score 5.5)
  abgR (KPN_01535): transcriptional regulator AbgR
Operon abgA-abgB-abgT
  Sites: GATAACCGTTGCTTATC at -157 (score 5.5); GATAAACAAAAGCTATC at -62 (score 5.3)
  abgA (KPN_01534): aminobenzoyl-glutamate utilization protein A
  abgB (KPN_01533): aminobenzoyl-glutamate utilization protein B
  abgT (KPN_01532): aminobenzoyl-glutamate transport protein
